Reaction: Acetyl-CoA + p-Phenetidine <-> Coenzyme A + N-Acetyl-p-phenetidine (SABIO-RK)

Escherichia coli: N-hydroxyarylamine O-acetyltransferase (EC 2.3.1.118).
  - p-Phenetidine + Acetyl-CoA => Coenzyme A + N-Acetyl-p-phenetidine; rate law Ping Pong Bi Bi; recombinant; pH 7.4, 37 °C; Vmax/Km(p-Phenetidine) 0.009333 l g^-1 s^-1, Km(p-Phenetidine) 0.00089 M, Vmax 8.333e-06 mol s^-1 g^-1, concentration(Acetyl-CoA) 0.0005 M, concentration(p-Phenetidine) 0 to 0.002 M
Ovis aries: N-hydroxyarylamine O-acetyltransferase (EC 2.3.1.118).
  - p-Phenetidine + Acetyl-CoA => Coenzyme A + N-Acetyl-p-phenetidine; pH 6.8, 37 °C; concentration(p-Phenetidine) 0.003 M, Vmax 4.833e-07 ± 2.175e-08 mol s^-1 g^-1, Km(Acetyl-CoA) 0.00159 ± 9.54e-05 M
Ovis aries: N-hydroxyarylamine O-acetyltransferase (EC 2.3.1.118). Source: Arylamine N-acetyltransferase and arylalkylamine N-acetyltransferase in the mammalian pineal gland (PMID 6469990).
  - p-Phenetidine + Acetyl-CoA => N-Acetyl-p-phenetidine + Coenzyme A; tissue pineal gland; pH 6.8, 37 °C; Vmax 1.42e-07 ± 4.933e-08 mol s^-1 g^-1, concentration(Acetyl-CoA) 0.001 M, Km(p-Phenetidine) 0.00038 ± 2e-05 M
Rattus norvegicus: N-hydroxyarylamine O-acetyltransferase (EC 2.3.1.118), Nat2 (P50298), Nat1 (P50297). Source: Arylamine N-acetyltransferase and arylalkylamine N-acetyltransferase in the mammalian pineal gland (PMID 6469990).
  - Acetyl-CoA + p-Phenetidine => N-Acetyl-p-phenetidine + Coenzyme A; tissue pineal gland; pH 6.8, 37 °C; concentration(Acetyl-CoA) 0.001 M, Vmax 1.417e-08 ± 2.167e-09 mol s^-1 g^-1, Km(p-Phenetidine) 0.00027 ± 7e-05 M
  - p-Phenetidine + Acetyl-CoA => N-Acetyl-p-phenetidine + Coenzyme A; tissue pineal gland; pH 6.8, 37 °C; Vmax 5.833e-08 ± 5.833e-09 mol s^-1 g^-1, concentration(p-Phenetidine) 0.003 M, Km(Acetyl-CoA) 0.0059 ± 0.001003 M